FRS-mediated FGFR1 signaling

Organism: Homo sapiens
Source: Reactome R-HSA-5654693

Part of: Downstream signaling of activated FGFR1

The FRS family of scaffolding adaptor proteins has two members, FRS2 (also known as FRS2 alpha) and FRS3 (also known as FRS2beta or SNT-2). Activation of FGFR tyrosine kinase allows FRS proteins to become phosphorylated on tyrosine residues and then bind to the adaptor GRB2 and the tyrosine phosphatase PPTN11/SHP2. Subsequently, PPTN11 activates the RAS-MAP kinase pathway and GRB2 activates the RAS-MAP kinase , PI-3-kinase and ubiquitinations/degradation pathways by binding to SOS, GAB1 and CBL, respectively, via the SH3 domains of GRB2. FRS2 acts as a central mediator in FGF signaling mainly because it induces sustained levels of activation of ERK with ubiquitous expression.
References, PMID: 10377388, 15863030, 18452557, 11447289, 16682955, 9182757

Steps in order:

Reaction 1: Activated FGFR1 binds FRS2
FRS2 (also known as FRS2alpha) is broadly expressed in adult and fetal tissues. Membrane-bound FRS2 interacts with FGFR as a first step in the phosphorylation of this docking protein. The juxtamembrane binding site for FRS2 does not contain tyrosine, so binding may be independent of receptor activation and/or constitutive. Activation of the FGFR receptor is required for FRS2 phosphorylation and subsequent recruitment of downstream effectors.
Reaction: FRS2 + Activated FGFR1 => Activated FGFR1:FRS2
Location: plasma membrane
Where:
  Activated FGFR1 = any of Activated FGFR1b homodimer, Activated FGFR1c homodimer, Activated FGFR1c bound to FGF23:Klotho
  Activated FGFR1b homodimer = complex of HS, p-8Y-FGFR1b dimer, 2 FGFR1b-binding FGFs
  HS = heparan sulfate
  p-8Y-FGFR1b dimer = complex of 2 p-8Y-FGFR1b
  p-8Y-FGFR1b: with O4'-phospho-L-tyrosine at 463, O4'-phospho-L-tyrosine at 583, O4'-phospho-L-tyrosine at 585, O4'-phospho-L-tyrosine at 653, O4'-phospho-L-tyrosine at 654, O4'-phospho-L-tyrosine at 730, O4'-phospho-L-tyrosine at 766, O4'-phospho-L-tyrosine at 776
  FGFR1b-binding FGFs = any of FGF1, FGF2(143-288), FGF3, FGF10, FGF22
  Activated FGFR1c homodimer = complex of 2 FGFR1c-binding FGFs, HS, 2 p-8Y-FGFR1c
  FGFR1c-binding FGFs = any of FGF1, FGF2(143-288), FGF4, FGF5-1, FGF6, FGF8-1, FGF9, FGF17-1, FGF20, GalNAc-T178-FGF23(25-251)
  GalNAc-T178-FGF23(25-251): with O-(N-acetylamino)galactosyl-L-threonine at 178
  p-8Y-FGFR1c: with O4'-phospho-L-tyrosine at 463, O4'-phospho-L-tyrosine at 583, O4'-phospho-L-tyrosine at 585, O4'-phospho-L-tyrosine at 653, O4'-phospho-L-tyrosine at 654, O4'-phospho-L-tyrosine at 730, O4'-phospho-L-tyrosine at 766, O4'-phospho-L-tyrosine at 776
  Activated FGFR1c bound to FGF23:Klotho = complex of 2 Klotho bound to FGF23, HS, 2 p-8Y-FGFR1c
  Klotho bound to FGF23 = complex of FGF23(25-251), Klotho homodimer
  Klotho homodimer = complex of 2 Klotho
  Klotho = any of Membrane-bound Klotho homodimer, Secreted Klotho homodimer
  Membrane-bound Klotho homodimer = complex of 2 KL-1
  Secreted Klotho homodimer = complex of 2 KL-2
  Activated FGFR1:FRS2 = complex of FRS2, Activated FGFR1
References, PMID: 18373495, 10629055, 9660748
Follows, from another pathway: Autocatalytic phosphorylation of FGFR1b (in FGFR1b ligand binding and activation); Autocatalytic phosphorylation of FGFR1c (in FGFR1c ligand binding and activation); Autocatalytic phosphorylation of Klotho-bound FGFR1c (in FGFR1c and Klotho ligand binding and activation)
Next: step 2

Reaction 2: Activated FGFR1 phosphorylates FRS2
FRS2 (also known as FRS alpha is activated through tyrosine phosphorylation catalyzed by the protein kinase domain of the activated FGFR. FRS2 contains four binding sites for the adaptor protein GRB2 at residues Y196, Y306, Y349 and Y392, and two binding sites for the protein tyrosine phosphatase PPTN11/SHP2 at residues Y436 and Y471. Different FGFR isoforms may generate different phosphorylation patterns on FRS2 leading to alternate downstream signaling.
Reaction: Activated FGFR1:FRS2 [plasma membrane] + 6 ATP [cytosol] => 6 ADP [cytosol] + Activated FGFR1:p-FRS2 [plasma membrane]
Catalysed by: Activated FGFR1:FRS2 [plasma membrane], protein tyrosine kinase activity (EC 2.7.10.2)
Where:
  Activated FGFR1:p-FRS2 = complex of Activated FGFR1, p-6Y-FRS2(1-508)
  p-6Y-FRS2(1-508): with O4'-phospho-L-tyrosine at 436, O4'-phospho-L-tyrosine at 196, O4'-phospho-L-tyrosine at 306, O4'-phospho-L-tyrosine at 349, O4'-phospho-L-tyrosine at 392, O4'-phospho-L-tyrosine at 471
References, PMID: 12026167, 9632781, 8780727, 9182757
Next: step 8, step 5
Leads on, in another pathway, to: Activated FGFR1:p-FRS2 binds GRB2:GAB1:PIK3R1 (in PI-3K cascade:FGFR1)

Reaction 3: Activated FGFR1 binds FRS3
FRS3 (also known as FRS2beta) is predominantly expressed in the developing and adult neuroepithelium. As is the case for FRS2 (also known as FRS2alpha), binding of FRS3 to FGFR may be constitutive and/or independent of receptor activation. Elements of the downstream signaling mediated by the two FRS family members appear to be at least partially conserved, as FRS3 is phosphorylated upon FGF stimulation, binds PPTN11/SHP2 and GRB2 and results in ERK activation. Moreover, expression of FRS3 in FRS2-/- MEFs restores ERK activation.
Reaction: FRS3 + Activated FGFR1 => Activated FGFR1:FRS3
Location: plasma membrane
Where:
  Activated FGFR1:FRS3 = complex of FRS3, Activated FGFR1
References, PMID: 19187780, 15094036, 10629055, 9660748
Follows, from another pathway: Autocatalytic phosphorylation of FGFR1b (in FGFR1b ligand binding and activation); Autocatalytic phosphorylation of FGFR1c (in FGFR1c ligand binding and activation); Autocatalytic phosphorylation of Klotho-bound FGFR1c (in FGFR1c and Klotho ligand binding and activation)
Next: step 4

Reaction 4: Activated FGFR1 phosphorylates FRS3
FRS3 (also known as FRS2 beta) is activated through tyrosine phosphorylation catalyzed by the protein kinase domain of the activated FGFR. By sequence comparison, FRS3 has the 2 PPTN11/SHP2-binding sites and has three of the four GRB2-binding sites.
Reaction: Activated FGFR1:FRS3 [plasma membrane] + 5 ATP [cytosol] => Activated FGFR1:p-FRS3 [plasma membrane] + 5 ADP [cytosol]
Catalysed by: Activated FGFR1:FRS3 [plasma membrane], protein tyrosine kinase activity (EC 2.7.10.2)
Where:
  Activated FGFR1:p-FRS3 = complex of p-5Y-FRS3, Activated FGFR1
  p-5Y-FRS3: with O4'-phospho-L-tyrosine at 192, O4'-phospho-L-tyrosine at 287, O4'-phospho-L-tyrosine at 322, O4'-phospho-L-tyrosine at 417, O4'-phospho-L-tyrosine at 455
References, PMID: 12419216, 9182757
Next: step 8, step 5

Reaction 5: Activated FGFR1:p-FRS bind to PPTN11
p-FRS2 has two PPTN11/SHP2-binding sites at pY436 and pY471.
Reaction: PTPN11 [cytosol] + Activated FGFR1:p-FRS [plasma membrane] => Activated FGFR1:p-FRS:PTPN11 [plasma membrane]
Where:
  Activated FGFR1:p-FRS = any of Activated FGFR1:p-FRS2, Activated FGFR1:p-FRS3
  Activated FGFR1:p-FRS:PTPN11 = complex of PTPN11, Activated FGFR1:p-FRS
References, PMID: 14534538, 9632781
Next: step 6

Reaction 6: Activated FGFR1:p-FRS phosphorylates PPTN11
Tyrosine phosphorylation of PPTN11/SHP2 by FGFR kinase is required for activation of the phosphatase activity of PPTN11 and for downstream signaling. Tyrosine phosphorylated PPTN11 plays a major role in the activation of RAS-MAP kinase pathway, although the precise role is not yet clear.
Reaction: Activated FGFR1:p-FRS:PTPN11 [plasma membrane] + 2 ATP [cytosol] => Activated FGFR1:p-FRS:p-PTPN11 [plasma membrane] + 2 ADP [cytosol]
Catalysed by: Activated FGFR1:p-FRS:PTPN11 [plasma membrane], protein tyrosine kinase activity (EC 2.7.10.2)
Where:
  Activated FGFR1:p-FRS:p-PTPN11 = complex of p-Y542,Y580-PTPN11, Activated FGFR1:p-FRS
  p-Y542,Y580-PTPN11: with O4'-phospho-L-tyrosine at 542, O4'-phospho-L-tyrosine at 580
References, PMID: 9299490, 18373495, 14534538
Next: step 7
Leads on, in another pathway, to: p-CBL:GRB2 binds p-FRS2:activated FGFR1 (in Negative regulation of FGFR1 signaling)

Reaction 7: Activated FGFR1:p-FRS:p-PTPN11 activates RAS nucleotide exchange
RAS nucleotide is stimulated downstream of activated FGFR1 in a p-PTPN11-dependent manner. The phosphatase activity of PTPN11 is required for activation of the RAS-MAP kinase pathway, although the mechanism for RAS pathway activation is not yet clear (Hadari et al, 1998; reviewed in Mohi et al, 2007; Gotoh et al, 2008).
Reaction: p21 RAS:GDP [plasma membrane] + GTP [cytosol] => GDP [cytosol] + p21 RAS:GTP [plasma membrane]
Activated by: Activated FGFR1:p-FRS:p-PTPN11 [plasma membrane]
Where:
  p21 RAS:GDP = complex of GDP, mature p21 RAS
  mature p21 RAS = any of S-Farn-Me-PalmS KRAS4A, S-Farn-Me PalmS NRAS, S-Farn-Me-2xPalmS HRAS, S-Farn-Me KRAS4B
  S-Farn-Me-PalmS KRAS4A: with S-farnesyl-L-cysteine methyl ester at 186, S-palmitoyl-L-cysteine at 180
  S-Farn-Me PalmS NRAS: with S-farnesyl-L-cysteine methyl ester at 186, S-palmitoyl-L-cysteine at 181
  S-Farn-Me-2xPalmS HRAS: with S-farnesyl-L-cysteine methyl ester at 186, S-palmitoyl-L-cysteine at 181, S-palmitoyl-L-cysteine at 184
  S-Farn-Me KRAS4B: with S-farnesyl-L-cysteine methyl ester at 185
  p21 RAS:GTP = complex of GTP, mature p21 RAS
References, PMID: 18452557, 17227708, 9632781

Reaction 8: Activated FGFR1:p-FRS binds GRB2:SOS1
Tyrosine phosphorylated FRS2 recruits GRB2:SOS1 complex by means of the SH3 domain of GRB2, leading to RAS-MAP kinase activation. The FRS2:GRB2-mediated pathway plays a minor role in the activation of RAS-MAP kinase pathway compared to that mediated by FRS2:PPTN11.
Reaction: GRB2-1:SOS1 [cytosol] + Activated FGFR1:p-FRS [plasma membrane] => Activated FGFR1:p-FRS2:GRB2:SOS1 [plasma membrane]
Where:
  GRB2-1:SOS1 = complex of GRB2-1, SOS1
  Activated FGFR1:p-FRS2:GRB2:SOS1 = complex of GRB2-1:SOS1, Activated FGFR1:p-FRS
References, PMID: 11353842, 11447289, 7559490, 8780727, 9182757
Next: step 9
Leads on, in another pathway, to: RAS GEFs promote RAS nucleotide exchange (in RAF/MAP kinase cascade)

Reaction 9: Activated FGFR1:p-FRS:GRB2:SOS1 activates RAS nucleotide exchange
SOS, recruited by GRB2:p-FRS2 to activated FGFR, activates RAS nucleotide exchange from the inactive GDP-bound to the active GTP-bound state.
Reaction: p21 RAS:GDP [plasma membrane] + GTP [cytosol] => GDP [cytosol] + p21 RAS:GTP [plasma membrane]
Catalysed by: Activated FGFR1:p-FRS2:GRB2:SOS1 [plasma membrane], guanyl-nucleotide exchange factor activity
References, PMID: 8493579

Participating genes (23): FGF1, FGF10, FGF17, FGF2, FGF20, FGF22, FGF23, FGF3, FGF4, FGF5, FGF6, FGF8, FGF9, FGFR1, FRS2, FRS3, GRB2, HRAS, KL, KRAS, NRAS, PTPN11, SOS1